Organism: Homo sapiens
Source: CORUM
Cell line: SH-SY5Y cells
Purification: electrophoretic mobility shift assay
Reference: PMID 18445785

Subunits (3):
- GTF2I (general transcription factor IIi): General transcription factor II-I
- SFPQ (splicing factor proline and glutamine rich): Splicing factor, proline- and glutamine-rich
- PARP1 (poly(ADP-ribose) polymerase 1): Poly [ADP-ribose] polymerase 1

Complex: GTF2I-PARP1-SFPQ complex
Functions: neuron migration; DNA binding; nucleus; regulation of DNA-templated transcription; regulation of transcription by RNA polymerase II; embryo development
Disease: The GTF2I-PARP1-SFPQ complex binds to the dyslexia-related SNP rs3743205 in DYX1C1 gene implicated in neuronal migration and dyslexia and regulates the DYX1C1 gene expression.
